A KEGG ortholog group

## Reactions catalysed
- 8-D-Olivosyl-landomycin <=> Landomycin D (R09348)
- Landomycin J <=> Landomycin B (R09361)

## Pathways
- Biosynthesis of type II polyketide products (map01057)
- Biosynthesis of secondary metabolites (map01110)

Name of this ortholog: D-olivosyltransferase
KEGG ortholog K15934
Symbol: lndGT1, lanGT1

## Cross-references
- COG: COG1819
- CAZy: GT1

## References
- Baig I et al. On the acceptor substrate of C-glycosyltransferase UrdGT2: three prejadomycin C-Glycosides from an engineered mutant of Streptomyces globisporus 1912 DeltalndE(urdGT2). Angew Chem Int Ed Engl 45:7842-6 (2006) doi:10.1002/anie.200603176
- Ostash B et al. Generation of new landomycins by combinatorial biosynthetic manipulation of the LndGT4 gene of the landomycin E cluster in S. globisporus. Chem Biol 11:547-55 (2004) doi:10.1016/j.chembiol.2004.03.011
- Westrich L et al. Cloning and characterization of a gene cluster from Streptomyces cyanogenus S136 probably involved in landomycin biosynthesis. FEMS Microbiol Lett 170:381-7 (1999) PMID:9933932
